RHEA:71343: L-histidine(out) + chloride(out) + 2 Na(+)(out) = L-histidine(in) + chloride(in) + 2 Na(+)(in)

Left side:
- L-histidine [L-histidine zwitterion] (outside): CHEBI:57595; formula C6H9N3O2, charge 0; SMILES [NH3+][C@@H](Cc1c[nH]cn1)C(=O)[O-]
- chloride (outside): CHEBI:17996; formula Cl, charge -1; SMILES [Cl-]
- 2 x Na(+) [sodium(1+)] (outside): CHEBI:29101; formula Na, charge 1; SMILES [Na+]
Right side:
- L-histidine [L-histidine zwitterion] (inside): CHEBI:57595; formula C6H9N3O2, charge 0; SMILES [NH3+][C@@H](Cc1c[nH]cn1)C(=O)[O-]
- chloride (inside): CHEBI:17996; formula Cl, charge -1; SMILES [Cl-]
- 2 x Na(+) [sodium(1+)] (inside): CHEBI:29101; formula Na, charge 1; SMILES [Na+]
Reaction SMILES (left to right): [NH3+][C@@H](CC1=CNC=N1)C(=O)[O-].[Cl-].[Na+].[Na+]>>[NH3+][C@@H](CC1=CNC=N1)C(=O)[O-].[Cl-].[Na+].[Na+]
Status: approved, transport across a membrane, chemically balanced.

Enzymes curated in Swiss-Prot (2 proteins, 2 organisms):
- Homo sapiens (Human): SLC6A14, Sodium- and chloride-dependent neutral and basic amino acid transporter B(0+) (Q9UN76; experimental; PMID:10446133)
- Mus musculus (Mouse): Slc6a14, Sodium- and chloride-dependent neutral and basic amino acid transporter B(0+) (Q9JMA9; by similarity)

Literature: PMID:1846403, PMID:10446133
